A compound

Properties
* Formula: C20H28O
* Exact mass: 284.2140
* Mol weight: 284.43

Reactions
* 9-cis-Retinol + NAD+ <=> this compound + NADH + H+ (R08382, EC 1.1.1.315)
* 9-cis-Retinol + NADP+ <=> this compound + NADPH + H+ (R08383, EC 1.1.1.-)
* this compound + Oxygen + H2O <=> 9-cis-Retinoic acid + Hydrogen peroxide (R08384, EC 1.2.3.1)
* this compound + NAD+ + H2O <=> 9-cis-Retinoic acid + NADH + H+ (R08385, EC 1.2.1.36)

Pathways
* Retinol metabolism (map00830)
* Metabolic pathways (map01100)

Classification
* Lipids > PR  Prenol lipids > PR01 Isoprenoids > PR0109 Retinoids

The compound described above: 9-cis-Retinal
KEGG compound C16681

Cross-references
* PubChem: 51091004
* ChEBI: 78273
* LIPIDMAPS: LMPR01090017
* NIKKAJI: J121.827A
